Regulon: HOT1 regulon
Species: Saccharomyces cerevisiae S288c
Database: YEASTRACT+
Systematic name: YMR172W
Product: Hot1p
Targets: 139 genes: 109 with DNA binding evidence, 43 with expression evidence, 13 with both
Sign: positive means that the factor raises the gene's expression

ChIP (direct evidence; Alepuz 2001, PMID 11336700). Strain S288c. Condition: YPD medium; mid-log phase. Genes bound (1):
PGK1

ChIP (direct evidence; Alepuz 2001, PMID 11336700). Strain S288c. Condition: yeast cultures were grown to early log phase and exposed 5 min to high osmolarity stress (4 M NaCl to a final concentration of 0.4 M.). Genes bound (3):
STL1, HSP12, CTT1

ChIP (direct evidence; Alepuz 2003, PMID 12743037). Strain S288c. Condition: Osmotic stress. Genes bound (1):
STL1

Chip-on-chip (direct evidence; Ni 2009, PMID 19487574). Strain S288c. Condition: SD medium + NaCl 0,6M 30'. Genes bound (9):
LEU2, GPD1, STL1, GPP2, THO1, PIL1, AIM20, YIL055C, GPP1

ChIP-seq (direct evidence; Cook 2012, PMID 22973550). Strain S288c. Condition: 0,4M NaCl. Genes bound (16):
DIA3, GPD1, FIT1, YDR535C, STL1, GPP2, HSP12, NQM1, FMP48, PIL1, CTT1, RTC3, HXT1, GPP1, YGP1, HSP26

ChIP (direct evidence; Burns 2014, PMID 24817120). Strain S288c. Condition: Cells grown in YPD Wt, Dcka2, and exposed to salt stress (0.4 M NaCl). Genes bound (5):
GPD1, STL1, HSP12, RTC3, GPP1

ChIP (direct evidence; Gomar-Alba 2015, PMID 26470684). Strain S288c. Condition: exponentially growing cells were left untreated (control) or exposed to salt osmostress (NaCl 0.4 M) for 10 min. Genes bound (10):
DIA3, GPD1, STL1, GPP2, SPI1, HSP12, NQM1, CTT1, RTC3, GRE1

ChIP (direct evidence; Li 2016, PMID 26775127). Strain S288c. Condition: 0.6 M KCl treatment for 25 min. Genes bound (3):
GPD1, STL1, RTC3

ChIP (direct evidence; Capaldi 2008, PMID 18931682). Strain S288c. Genes bound (66):
TPS1, GLK1, YDL199C, DIA3, GPD1, GPM2, MLG1, ENA1, TPS2, SED1, FIT1, YDR535C, STL1, PIC2, GPP2, SPI1, HSP12, GSY1, PYC1, PNC1, UGA1, NQM1, FMP48, GID10, PIL1,
THI4, XKS1, MPC3, RTC3, HXT1, SPS100, YHR140W, GPP1, YJL107C, YJL017W, MHO1, SFK1, AIM26, UGP1, GLG1, NFG1, AHP1, DCS1, CMG1, ISF1, HOR7, URA10, YMR315W, YGP1, NCE103,
GRE2, PHM7, YOR062C, GCY1, PNS1, GAC1, TPO4, PYK2, ALD4, PHR1, FLC1, ALD6, NCE102, BDH2, SSA1, SIP4

ChIP-exo (direct evidence; Rossi 2021, PMID 33692541). Strain BY4741. Condition: YPD medium, 25.C. Genes bound (43):
TEF2, YCR025C, GPD1, API2, SNA2, FIT1, STL1, ARB1, PHM8, MDJ1, YFL015C, HSP12, OLE1, BNR1, AIM20, RGI2, VHR1, YIL055C, YIL054W, GPP1, URA2, PRM10, IME2, JSN1, BUD4,
RPS4A, MTR2, ASH1, YKL097C, CWP2, ENV9, SRL1, ARP7, GLN1, NCE102, PRE7, GAL1, FUR4, YCR024C-B, LYS20, YDR524C-B, YHR086W-A, YDL022C-A

Northern blot - wt vs TF mutant (indirect evidence; Rep 1999, PMID 10409737). Strain S288c. Condition: Heat Shock 30ºC - 37ºC 60min. Genes positively regulated (1):
GPD1

Northern blot - wt vs TF mutant (indirect evidence; Rep 1999, PMID 10409737). Strain S288c. Condition: 0,7M NaCl 60min. Genes positively regulated (2):
GPP2, HSP12

Northern blot - wt vs TF mutant (indirect evidence; Rep 1999, PMID 10409737). Strain S288c. Condition: Heat Shock 30ºC - 37ºC 10min. Genes negatively regulated (1):
CTT1

Microarray analysis - wt vs TF mutant (indirect evidence; Rep 2000, PMID 10722658). Strain S288c. Condition: YPD + 0,7M NaCl. Genes positively regulated (8):
CHA1, GPD1, STL1, GPP2, NQM1, FMP48, RTC3, PHO84

Microarray analysis - wt vs TF mutant (indirect evidence; Rep 2000, PMID 10722658). Strain S288c. Condition: YPD + 0,7M NaCl. Genes negatively regulated (1):
PUT4

Northern blot - wt vs TF mutant (indirect evidence; Martínez-Montañés 2013, PMID 23435728). Strain S288c. Condition: salt stress (NaCl shock). Genes positively regulated (2):
SPS100, GRE1

Microarray analysis - WT vs TF Deletion (indirect evidence; Bai 2015, PMID 25904326). Strain BY4741. Condition: Expression levels after 60min exposure to 1 M sorbitol. Grown in YNB medium, or yeast/peptone/dextrose (YPD) medium. Genes positively regulated (11):
YBR116C, TKL2, FIT1, STL1, NQM1, GND2, ALD3, PAI3, SIP18, YNL067W-A, GRE1

Microarray analysis - WT vs TF Deletion (indirect evidence; Bai 2015, PMID 25904326). Strain BY4741. Condition: Expression levels after 60min exposure to 0.9 M KCl. Grown in YNB medium, or yeast/peptone/dextrose (YPD) medium. Genes positively regulated (21):
YCL046W, RTN2, TMA17, TPS2, FIT1, STL1, CYC7, ICL1, NQM1, GID10, BTN2, RTC3, TSL1, YML057C-A, SPG4, ERR3, YNL195C, EGO4, ERR1, ERR2, CUR1

RT-PCR - wt vs TF mutant (indirect evidence; Bai 2015, PMID 25904326). Strain S288c. Condition: Cells grown to logarithmic phase;  exposure to NaCl. Genes positively regulated (2):
GPD1, GPP2

Microarray analysis - WT vs TF Deletion (indirect evidence; Bai 2015, PMID 25904326). Strain BY4741. Condition: Expression levels after 60min exposure to 0.9 M NaCl. Grown in YNB medium, or yeast/peptone/dextrose (YPD) medium. Genes positively regulated (4):
FIT1, STL1, NQM1, YML057C-A

Microarray analysis - WT vs TF Deletion (indirect evidence; Bai 2015, PMID 25904326). Strain BY4741. Condition: Grown in YNB medium, or yeast/peptone/dextrose (YPD) medium. Genes negatively regulated (3):
FIT1, COS12, BNA2

Microarray analysis - WT vs TF Deletion (indirect evidence; Bai 2015, PMID 25904326). Strain BY4741. Condition: Grown in YNB medium, or yeast/peptone/dextrose (YPD) medium. Genes positively regulated (2):
URA3, PHO84

lacZ - wt vs TF mutant (indirect evidence; Chang 2018, PMID 29982432). Strain BY4741. Condition: YPD+ 100 microM cadmium for 2 h. Genes negatively regulated (1):
YCT1

BETA-galactosidase activity WT vs. TF double mutant + plasmid with promoter sequence (indirect evidence; Bai 2020, PMID 32804965). Strain BY4741. Condition: YNB (-ura) + 0.7M NaCl (1 hour after exposure). Genes positively regulated (2):
HSP12, RTC3

BETA-galactosidase activity WT vs. TF quadruple mutant + plasmid with promoter sequence (indirect evidence; Bai 2020, PMID 32804965). Strain SP1. Condition: YNB (-ura) + 0.7M NaCl (1 hour after exposure). Genes positively regulated (3):
HSP12, RTC3, DAK1

BETA-galactosidase activity WT vs. TF triple mutant + plasmid with promoter sequence (indirect evidence; Bai 2020, PMID 32804965). Strain BY4741. Condition: YNB (-ura) + 0.7M NaCl (1 hour after exposure). Genes positively regulated (2):
HSP12, RTC3

RT-PCR - wt vs. TF quadruple mutant (indirect evidence; Bai 2020, PMID 32804965). Strain SP1. Condition: YPD + 0,7M NaCl (1 hour after exposure). Genes positively regulated (1):
HSP12

BETA-galactosidase activity WT vs. TF mutant + plasmid with promoter sequence (indirect evidence; Bai 2020, PMID 32804965). Strain BY4741. Condition: YNB (-ura) + 0.7M NaCl (1 hour after exposure). Genes positively regulated (1):
RTC3

RT-PCR - wt vs. TF double mutant (indirect evidence; Bai 2020, PMID 32804965). Strain BY4741. Condition: YPD + 0,7M NaCl (1 hour after exposure). Genes positively regulated (1):
RTC3

RT-PCR - wt vs. TF mutant (indirect evidence; Bai 2020, PMID 32804965). Strain BY4741. Condition: YPD + 0,7M NaCl (1 hour after exposure). Genes positively regulated (1):
RTC3

RT-PCR - wt vs. TF quadruple mutant (indirect evidence; Bai 2020, PMID 32804965). Strain BY4741. Condition: YPD + 0,7M NaCl (1 hour after exposure). Genes positively regulated (3):
RTC3, DAK1, ALD3

RT-PCR - wt vs. TF triple mutant (indirect evidence; Bai 2020, PMID 32804965). Strain SP1. Condition: YPD + 0,7M NaCl (1 hour after exposure). Genes positively regulated (1):
RTC3

RT-PCR - wt vs. TF double mutant (indirect evidence; Bai 2020, PMID 32804965). Strain BY4741. Condition: YNB (-ura) + 0.7M NaCl (1 hour after exposure). Genes positively regulated (1):
ALD3

RT-PCR - wt vs. TF mutant (indirect evidence; Bai 2020, PMID 32804965). Strain BY4741. Condition: YNB (-ura) + 0.7M NaCl (1 hour after exposure). Genes positively regulated (1):
ALD3

RT-PCR - wt vs. TF quadruple mutant (indirect evidence; Bai 2020, PMID 32804965). Strain SP1. Condition: YNB (-ura) + 0.7M NaCl (1 hour after exposure). Genes positively regulated (1):
ALD3
